Activation of Ca-permeable Kainate Receptor

Organism: Homo sapiens
Source: Reactome R-HSA-451308; GO: chemical synaptic transmission (GO:0007268)

Kainate receptors that are assembled with subunits GRIK1-5, are Ca2+ permeable if GRIK1 and GRIK2 are not edited at the Q/R or other sites.
These channels permit Ca2+ upon activation by glutamate or other agonists.
PMID: 10718099

Part of: Ionotropic activity of kainate receptors

Steps in order:

Step 1. kainate receptor binds glutamate
Equation: L-Glu [extracellular region] + Kainate Receptors [plasma membrane] -> Kainate receptor-glutamate complex [plasma membrane]
Kainate receptors bind glutamate in the ligand binding domain in the extracellular, N terminal region.
Where:
  L-Glu = L-glutamate(1-)
  Kainate Receptors = any of GRIK 2 homomer, GRIK 3 homomer, GRIK1 homomer, GRIK1 and 2 heterotetramer, GRIK4 heteromer with GRIK1/2/3, GRIK5 heteromer with GRIk1/2/3
  GRIK 2 homomer = complex of 4 GRIK2, 4 GRIK2 interacting proteins, 2 Cl-
  GRIK2 interacting proteins = complex of CALM1, DLG4, DLG3, DLG1, NCALD
  GRIK 3 homomer = complex of 4 GRIK3, 2 Cl-
  GRIK1 homomer = complex of 2 Cl-, 4 GRIK1
  GRIK1 and 2 heterotetramer = complex of 2 GRIK2, 2 Cl-, 2 GRIK1
  GRIK4 heteromer with GRIK1/2/3 = complex of 2 Cl-, 2 GRIK4 interacting proteins, 2 GRIK4, 2 GRIK1, GRIK2, GRIK3
  GRIK4 interacting proteins = complex of DLG4, DLG3
  GRIK1, GRIK2, GRIK3 = any of GRIK1, GRIK2, GRIK3
  GRIK5 heteromer with GRIk1/2/3 = complex of 2 Cl-, 2 GRIK5, 2 GRIK1, GRIK2, GRIK3
  Kainate receptor-glutamate complex = complex of L-Glu, Kainate Receptors
PMID: 19342380
Followed by: step 2

Step 2. Activation of Ca-permeable Kainate receptors
Equation: Ca2+ [extracellular region] -> Ca2+ [cytosol]
Enzyme or catalyst: Kainate receptor-glutamate complex [plasma membrane], ligand-gated monoatomic ion channel activity
Kainate receptors that are assembled with subunits GRIK1-5, are Ca2+ permeable if GRIK1 and GRIK2 are not edited at the Q/R or other sites.
These channels permit Ca2+ upon activation by glutamate or other agonists.
PMID: 9625352, 8782898

Members (10): CALM1, DLG1, DLG3, DLG4, GRIK1, GRIK2, GRIK3, GRIK4, GRIK5, NCALD